Protein acetylation and lysine aminoacylation

Organism: Plasmodium falciparum 3D7
Source: Malaria Parasite Metabolic Pathways (MPMP)

Proteins in the map:
- glucosamine 6-phosphate n-acetyltransferase (EC 2.3.1.4): PF3D7_0629000 (Glucosamine-6P N-acetyltransferase)
- protein acetyltransferase (EC 2.3.1.1): PF3D7_0109500 (N-acetyltransferase, putative); PF3D7_0805400 (acetyltransferase, putative); PF3D7_1020700 (histone acetyltransferase, putative); PF3D7_1323300 (acetyltransferase, GNAT family, putative); PF3D7_1437000 (N-acetyltransferase, putative)
- protein deacetylase (EC 3.5.1.98): PF3D7_0506600 (histone deacetylase, putative, pseudogene); PF3D7_0925700 (histone deacetylase 1); PF3D7_1472200 (histone deacetylase, putative)
- prtein deacetylase (EC 3.5.1.98): PF3D7_1008000 (histone deacetylase 2)
- Sirtuin (EC 3.5.1.98): PF3D7_1328800 (transcriptional regulatory protein sir2a); PF3D7_1451400 (transcriptional regulatory protein sir2b)

Category: Biochemistry > Post-translational - Single amino acid modification
